MEF2 (SGD:S000003638)
Organism: Saccharomyces cerevisiae S288C
Type: Gene Ontology causal activity model

Annotated activities:
- MEF2 has GTPase activity [sequence similarity: PMID 19716793]
- MEF2 acts in mitochondrial translation [sequence similarity: PMID 19716793]
- MEF2 acts in regulation of mitochondrial membrane potential [mutant phenotype: PMID 21414316]
- MEF2 acts in ribosome disassembly [sequence similarity: PMID 19716793]
Other statements:
- MEF2 (located in cytosol) [high throughput direct assay: PMID 26928762]
- MEF2 (located in mitochondrion) [high throughput direct assay: PMID 16823961]